Transcription factor: Nelf-E (Negative elongation factor E)
Species: Drosophila melanogaster
Database: DroID transcription factor to gene interactions

Targets from modENCODE-24-JAN-11 (625):
CG1146, deltaCOP, Pp1-87B, RpS5a, dgrn, kay, Adgf-A, Mcr, ITP, mab-21, Fer1HCH, CG31075, CG6565, CG17078, Hmgcr, Dpit47, Chd64, Dg, Baldspot, ImpL2, Sc2, chic, Mekk1, bocks, chk,
how, Treh, poe, JhI-21, Hsp83, Ctns, bmm, Pdk1, Fkbp14, dally, CG31141, Pdcd4, CG3902, fand, ebd1, shg, Rel, Hsf, ap, Fur1, Gbs-70E, Lk6, FBgn0086899, spg, lig,
Rac2, CG5446, CG7920, CG6191, CG11883, cact, ec, Adss, Cyp4e2, CG30015, sra, Dlc90F, CG11788, Arc1, Ugt316A1, Atpalpha, FBgn0037636, FBgn0038220, Cyp6d4, cic, CG9932, Fatp3, Inos, cib, rgr,
Cyp6a20, CG3281, CG6287, Toll-7, coro, mnd, Dad, ifc, KrT95D, Pisd, CG3036, Myc, Arc2, CG32638, Axud1, SecS, RpL3, CG11899, Map205, NtR, CG14253, jar, CG14450, CG7369, FBgn0050118,
RpS23, Pgant5, IP3K1, CG16903, puml, Meics, mura, CG31510, Diedel, kra, CG11247, Mbs, wdp, by, Srp14, jumu, Gs1, gpp, Top3beta, Hmbs, HipHop, CG32486, Charon, Nuak, rux,
Sec61alpha, kst, CG9281, CG11668, CG4080, fra, smo, Fit1, arr, Svil, Ldh, PIG-H, rdog, fwd, fz4, nrv1, Ire1, Tao, CG17600, ken, Bsg, heph, spri, scrib, CR10102,
Hipk, Tsp42Ef, CG7963, Vps8, Veneno, Sec20, wuho, CG9743, Arfip, Hex-A, Bicra, Aldh-III, Dic1, RasGAP1, Edc3, foxo, Atg18a, l(3)05822, CG32066, pnt, Slh, Hsc70-4, Hsp70Aa, CalpA, Tdrd3,
CG6293, nmo, sli, CG6051, E(spl)mbeta-HLH, CG17292, wech, dup, cdi, CG31637, Rab5, Pka-C1, Pcf11, Thor, CG8468, Piezo, Hmu, capt, CG15098, CG8671, FBgn0262735, Hmt4-20, siz, CG18135, CG6770,
Hil, alphaTub84B, CG17002, Mical, CG17721, brat, CG32982, aralar1, chn, Aps, spz, Sirt1, RpL7-like, ND-MWFE, Cnot4, for, Samuel, emc, Wdr62, CG34150, stx, Zfrp8, Mrm2, squ, Cp110,
MFS14, fng, Prp4k, Vha55, RhoL, gb, Mrtf, SkpA, REPTOR, Syx1A, FBgn0025683, AnxB9, CG6693, FBgn0026753, GLS, CG30289, CG7272, Myo31DF, Prosap, bun, alpha-Man-IIb, CG9399, Gip, Sirup, Tina-1,
Sarm, Gp150, lncRNA:CR42862, aop, Fic, kuz, CG5707, mim, PNPase, cue, CG10466, 14-3-3epsilon, Spt-I, lili, GstE3, CG15717, Atet, PAN3, rho, CG8128, bdg, CG1927, SLC5A11, Art1, caps,
spi, Hexim, Stat92E, ttk, Gdap2, cv-2, brk, CG11686, mor, CG13893, jvl, Kdm2, ps, Fhos, CCT5, CG8531, Hrb87F, ph-d, Stip1, pum, Fmo-2, Pepck1, fray, Psa, CG11367,
CG3726, ctp, chb, CG42353, Nrt, Lrch, RalGPS, DnaJ-1, crp, FBgn0005630, SREBP, CG2865, tara, GEFmeso, CG3625, CG11961, Mcm5, Nedd4, CG17385, S, scyl, aus, sut1, FBgn0031842, Dp1,
Nup98-96, kek1, sfl, asRNA:CR17025, ast, CG13252, CG32795, Rpn9, pes, Tpi, Glys, sty, mbt, Sfxn2, Nhe3, FBgn0040237, corto, CG8026, CG15611, l(1)G0320, srp, p38b, Gyc76C, FBgn0000409, Orp8,
sgl, porin, wun, Hydr2, CG31287, ena, fz, Calr, CG8036, CG5828, Hsc70-5, rdx, CG2765, Dys, mdy, Diap1, Spn88Ea, bab2, FBgn0003888, TppII, Sin1, FBgn0000054, kibra, Rip11, Cftr,
CG6006, EloB, CG2211, Spase22-23, pigs, Lasp, trio, FBgn0250876, awd, Act5C, ptc, Mef2, CG31635, asun, Pde8, Gtpx, CG18549, bigmax, Prosalpha6, FBgn0013984, DnaJ-H, Echs1, CG6094, Cipc, Drsl6,
Polr3E, uzip, Tep3, Gale, Tango11, CG10731, hyd, Apc, nemy, ras, Tsp, FBgn0086901, smash, Ubi-p5E, Gprk2, CG1910, Frl, CG11970, CG34231, Ncc69, PGRP-LF, FBgn0266375, Pep, grk, SPoCk,
Rala, Fer2LCH, Traf4, CG31145, CG10737, Wnt5, Cln7, CG9674, CG13766, CG12560, CG6966, AMPdeam, pxb, Nup58, CG8635, Bin1, Sdc, vig2, Pka-R2, GstE12, CG12290, CG17896, Trm1, CG12159, Taldo,
tamo, Jheh2, Cul1, CG42637, mthl3, Shc, CG9328, Pur-alpha, yem, ex, HmgD, scf, Chchd2, rgn, Reck, Irp-1B, Rab21, CG12863, Ctl2, net, Aldh, Prx2, FBgn0003887, alph, CG17646,
Prp3, CG33229, msn, lama, Cerk, Hs6st, Vinc, CHKov1, FBgn0000556, Tdg, CG17598, Idh, Grasp65, simj, MESR3, Mmp2, Rab32, Hrb98DE, CG13484, Unc-115a, ERp60, Mdh1, sba, CG15083, Cdep,
Tl, B4, Coa7, CG10576, w, GlcAT-S, Vha16-1, Trx2, LanA, Ubi-p63E, Exn, Gpdh1, put, CG12576, Gli, whd, Txl, shot, CG7536, mbl, cbt, hts, Cypl, rod, FBgn0026370,
AsnS, CG6126, blot, mub, stg, AcCoAS, CG32276, CG8312, CG4887, Indy, CG9945, alpha-Est10, Jupiter, CG10581, Bdp1, Ppa, Sfmbt, oaf, T48, RN-tre, Trl, CG2310, CG5835, Polr2H, RnpS1,
Dyb, ERR, chrb, GM130, LBR, Ada3, CG9008, yip2, Su(z)2, Act42A, Best1, CG10584, cindr, Bacc, CG10365, Mi-2, EcR, His4r, CG5439, Unc-76, CalpB, CG2162, ZnT63C, Mrp4, unc-5,
Adgf-A2, sotv, CG14710, Snx3, nrv2, aurA, TTLL5, Fbl6, Oda, mgl, Vha100-2, Dmtn, rpr, Su(Tpl), CG5704, FBgn0035416, mbc, Asator, CG3638, bin3, ssp2, trx, CG42788, FER, Taf2,
CG8399, MCTS1, Ttc7, Ip6k, LanB2, kis, cora, vimar, CG5815, CrebA, SKIP, FBgn0259700, Psc, CG30016, Atat, vir-1, nkd, grp, CG10444, mri, CG10527, FBgn0261014, Paip2, SNF4Agamma, CdGAPr
